Reaction: NADH (MNXM10) + toluene-4-sulfonate (MNXM1371313) + H(+) (MNXM1) + O2 (MNXM735438) = 4-(hydroxymethyl)benzenesulfonate (MNXM3180) + NAD(+) (MNXM8) + H2O (WATER)
Mass and charge balanced.

The same reaction in each source database:
- KEGG: Toluene-4-sulfonate + Oxygen + NADH + H+ <=> 4-Sulfobenzyl alcohol + NAD+ + H2O
- MetaCyc: H+ + 4-toluenesulfonate + dioxygen + NADH => 4-sulfobenzyl alcohol + NAD+ + H2O
- Rhea: toluene-4-sulfonate + NADH + O2 + H(+) = 4-(hydroxymethyl)benzenesulfonate + NAD(+) + H2O
- ModelSEED: NADH + O2 + H+ + Tosylate = H2O + NAD + 4-Sulfobenzyl alcohol

Names: toluene-sulfonate methyl-monooxygenase; toluene-sulphonate methyl-monooxygenase; R05281
EC numbers: 1.14.13.-; 1.14.99; 1.14.99.-
Source identifiers: KEGG R05281, MetaCyc TSMOS-RXN, Rhea 51024, ModelSEED rxn03593
MetaNetX MNXR109453
